One subsystem of Sco-GEM, a genome-scale metabolic model of Streptomyces coelicolor A3(2): 1 reaction and 2 genes.
The model file names no subsystems; reactions are grouped by the subsystem or pathway that their identifiers have in BiGG, VMH, KEGG or MetaCyc, so a group may be only a fragment of its pathway.

- Pyruvate + L-Tryptophan ⇌ L-Alanine + (indol-3-yl)pyruvate in the cytoplasm. L-tryptophan:pyruvate aminotransferase;tryptophanmdashpyruvate aminotransferase (EC 2.6.1.99), encoded by SCO3944 or SCO2053. Rhea 27586; MetaNetX MNXR113546.

Genes: SCO3944, SCO2053

Subsystem: indolmycin biosynthesis